Pathway: riboflavin biosynthesis
Organism: Campylobacter curvus (strain 525.92)

Class: Cofactor biosynthesis

Sub-pathway: riboflavin from 2-hydroxy-3-oxobutyl phosphate and 5-amino-6-(D-ribitylamino)uracil
Step 1 of 2: 6,7-dimethyl-8-ribityllumazine synthase, gene ribH (Ccur92_04340), UniProt A7GWZ6, EC 2.5.1.78
  (2S)-2-hydroxy-3-oxobutyl phosphate + 5-amino-6-(D-ribitylamino)uracil = 6,7-dimethyl-8-(1-D-ribityl)lumazine + phosphate + 2 H2O + H(+) [RHEA:26152]
  Function: Catalyzes the formation of 6,7-dimethyl-8-ribityllumazine by condensation of 5-amino-6-(D-ribitylamino)uracil with 3,4-dihydroxy-2-butanone 4-phosphate. This is the penultimate step in the biosynthesis of riboflavin.
  Evidence for the pathway: by sequence model
